Methicillin-sensitive Staphylococcus aureus (MSSA) infection
KEGG disease H01409
Category: Bacterial infectious disease

Staphylococcus aureus is a Gram-positive human commensal bacterium persistently colonizing the anterior nares of about 30% of the human population. Methicillin-resistant S. aureus (MRSA) is known to have evolved from methicillin-susceptible S. aureus (MSSA) after acquiring the staphylococcal cassette chromosome mec (SCCmec) element which includes the mecA gene coding for resistance to the antibiotic methicillin. A highly cytotoxic and clinically virulent methicillin-sensitive strain, S. aureus strain 6850 is a well-characterized prototype strain isolated from a patient with a skin abscess which had progressed to S. aureus bacteremia, osteomyelitis, septic arthritis, and multiple systemic abscesses.

Pathogens
  Staphylococcus aureus

Drugs
  Quinupristin and dalfopristin

Disease pathway maps
  Staphylococcus aureus infection (hsa05150)

Classification
  Genome-based classification of infectious diseases > Bacterial infections > Infections caused by Gram-positive bacteria

Cross-references
  MeSH: D013203

References
  Fraunholz M et al. Complete Genome Sequence of Staphylococcus aureus 6850, a Highly Cytotoxic and Clinically Virulent Methicillin-Sensitive Strain with Distant Relatedness to Prototype Strains. Genome Announc 1:e00775-13 (2013) doi:10.1128/genomeA.00775-13
  Lim KT et al. Comparison of methicillin-resistant and methicillin-sensitive Staphylococcus aureus strains isolated from a tertiary hospital in Terengganu, Malaysia. Jpn J Infect Dis 65:502-9 (2012) doi:10.7883/yoken.65.502
